Caption: Anti-desmoglein autoantibodies can cause acantholysis through steric hindrance of desmoglein-mediated trans- (between molecules on opposing cells) and cis- (between molecules on the same cells) adhesion, inhibition of desmosome assembly and promotion of desmosome disassembly (by clustering and/or endocytosis of desmogleins) and stimulation of signalling pathways that can synergize with these mechanisms to modulate keratinocyte cell adhesion. In pemphigus vulgaris, IgG-induced desmoglein 3 endocytosis is regulated by the p38 mitogen-activated protein kinase (MAPK) pathway and its downstream effector MAPK-activated protein kinase 2 (MK2)–. Inhibition of either p38 or MK2 prevents pemphigus vulgaris IgG-induced acantholysis and monoclonal antibody-induced spontaneous blistering in passive transfer mouse models,. p38 similarly regulates pemphigus foliaceus IgG-induced acantholysis. The trans-adhesive and cis-adhesive interactions can be homophilic (that is, between desmogleins) or heterophilic (between desmoglein and desmocollin). Dashed arrows indicate that the signal transduction mechanism can affect both steric hindrance and desmoglein depletion. DAG, diacylglycerol; DP, desmoplakin; HSP27, heat shock protein 27; PG, plakoglobin; PIP2, phosphatidylinositol 4,5-bisphosphate; PKC, protein kinase C; PKP, plakophilin; PLC, phospholipase C.
Paper: Pemphigus. Michael Kasperkiewicz, et al. Nat Rev Dis Primers. ;3:17026-17026. PMC5901732, F3
Pathway figure: Pemphigus.
